Organism: Haloferax volcanii (strain ATCC 29605 / DSM 3757 / JCM 8879 / NBRC 14742 / NCIMB 2012 / VKM B-1768 / DS2) (Halobacterium volcanii)

Member: Low-salt glycan biosynthesis hexosyltransferase Agl10, gene agl10 (HVO_2049), UniProt D4GU63, EC 2.4.1.-
  Function: Hexosyltransferase involved in N-glycan biosynthetic pathway that takes place under low-salt conditions (1.75 M instead of 3.4 M). Participates in the formation of the tetrasaccharide present at 'Asn-532' of S-layer glycoprotein Csg, consisting of a sulfated hexose, 2 hexoses and rhamnose. Involved in the addition of final rhamnose (sugar 4) of the tetrasaccharide on the dolichol phosphate carrier.
  Evidence for the pathway: experimental (PMID:24194539)
Member: Low-salt glycan biosynthesis nucleotidyltransferase Agl11, gene agl11 (HVO_2057), UniProt D4GU70, EC 2.7.7.-
  Cofactors: Mg(2+)
  Function: Nucleotidyltransferase involved in N-glycan biosynthetic pathway that takes place under low-salt conditions (1.75 M instead of 3.4 M). Participates in the formation of the tetrasaccharide present at 'Asn-532' of S-layer glycoprotein Csg, consisting of a sulfated hexose, 2 hexoses and rhamnose. Involved in the addition of final rhamnose (sugar 4) of the tetrasaccharide on the dolichol phosphate carrier.
  Evidence for the pathway: experimental (PMID:24194539)
Member: Low-salt glycan biosynthesis protein Agl12, gene agl12 (HVO_2059), UniProt D4GU72, EC 4.2.1.-
  Cofactors: NAD(+)
  Function: Lyase involved in N-glycan biosynthetic pathway that takes place under low-salt conditions (1.75 M instead of 3.4 M). Participates in the formation of the tetrasaccharide present at 'Asn-532' of S-layer glycoprotein Csg, consisting of a sulfated hexose, 2 hexoses and rhamnose. Involved in the addition of final rhamnose (sugar 4) of the tetrasaccharide on the dolichol phosphate carrier.
  Evidence for the pathway: experimental (PMID:24194539)
Member: Probable low-salt glycan biosynthesis epimerase Agl13, gene agl13 (HVO_2056), UniProt D4GU69, EC 5.1.3.-
  Function: Epimerase involved in N-glycan biosynthetic pathway that takes place under low-salt conditions (1.75 M instead of 3.4 M). Participates in the formation of the tetrasaccharide present at 'Asn-532' of S-layer glycoprotein Csg, consisting of a sulfated hexose, 2 hexoses and rhamnose. Involved in the addition of final rhamnose (sugar 4) of the tetrasaccharide on the dolichol phosphate carrier.
  Evidence for the pathway: experimental (PMID:24194539)
Member: Probable low-salt glycan biosynthesis reductase Agl14, gene agl14 (HVO_2058), UniProt D4GU71, EC 1.1.1.-
  Function: Reductase involved in N-glycan biosynthetic pathway that takes place under low-salt conditions (1.75 M instead of 3.4 M). Participates in the formation of the tetrasaccharide present at 'Asn-532' of S-layer glycoprotein Csg, consisting of a sulfated hexose, 2 hexoses and rhamnose. Involved in the addition of final rhamnose (sugar 4) of the tetrasaccharide on the dolichol phosphate carrier.
  Evidence for the pathway: experimental (PMID:24194539)
Member: Probable low-salt glycan biosynthesis flippase Agl15, gene agl15 (HVO_2055), UniProt D4GU68
  Location: Cell membrane; Multi-pass membrane protein
  Function: Flippase involved in N-glycan biosynthetic pathway that takes place under low-salt conditions (1.75 M instead of 3.4 M). Participates in the formation of the tetrasaccharide present at 'Asn-532' of S-layer glycoprotein Csg, consisting of a sulfated hexose, 2 hexoses and rhamnose. Probably moves the tetrasaccharide from the cytosolic to the extracytosolic side of the membrane.
  Evidence for the pathway: experimental (PMID:24194539)
Member: Low-salt glycan biosynthesis hexosyltransferase Agl5, gene agl5 (HVO_2053), UniProt D4GU66, EC 2.4.1.-
  Function: Hexosyltransferase involved in N-glycan biosynthetic pathway that takes place under low-salt conditions (1.75 M instead of 3.4 M). Participates in the formation of the tetrasaccharide present at 'Asn-532' of S-layer glycoprotein Csg, consisting of a sulfated hexose, 2 hexoses and rhamnose. Together with Agl6, mediates the addition of sugars 1 and 2 to dolichol phosphate in the tetrasaccharide.
  Evidence for the pathway: experimental (PMID:24194539)
Member: Low-salt glycan biosynthesis hexosyltransferase Agl6, gene agl6 (HVO_2061), UniProt D4GU74, EC 2.4.1.-
  Location: Membrane; Multi-pass membrane protein
  Function: Hexosyltransferase involved in N-glycan biosynthetic pathway that takes place under low-salt conditions (1.75 M instead of 3.4 M). Participates in the formation of the tetrasaccharide present at 'Asn-532' of S-layer glycoprotein Csg, consisting of a sulfated hexose, 2 hexoses and rhamnose. Together with Agl5, mediates the addition of sugars 1 and 2 to dolichol phosphate in the tetrasaccharide.
  Evidence for the pathway: experimental (PMID:24194539)
Member: Low-salt glycan biosynthesis sulfotransferase Agl7, gene agl7 (HVO_2046), UniProt D4GU60, EC 2.8.2.-
  Cofactors: Ca(2+)
  Function: Involved in N-glycan biosynthetic pathway that takes place under low-salt conditions (1.75 M instead of 3.4 M). Participates in the formation of the tetrasaccharide present at 'Asn-532' of S-layer glycoprotein Csg, consisting of a sulfated hexose, 2 hexoses and rhamnose. Mediates sulfation of sugar 1 in the tetrasaccharide.
  Evidence for the pathway: experimental (PMID:24194539)
Member: Low-salt glycan biosynthesis protein Agl8, gene agl8 (HVO_2060), UniProt D4GU73, EC 3.6.1.-
  Cofactors: Mg(2+)
  Function: Nudix hydrolase involved in N-glycan biosynthetic pathway that takes place under low-salt conditions (1.75 M instead of 3.4 M). Participates in the formation of the tetrasaccharide present at 'Asn-532' of S-layer glycoprotein Csg, consisting of a sulfated hexose, 2 hexoses and rhamnose. Mediates attachment of sugar 3 in the tetrasaccharide.
  Evidence for the pathway: experimental (PMID:24194539)
Member: Low-salt glycan biosynthesis hexosyltransferase Agl9, gene agl9 (HVO_2048), UniProt D4GU62, EC 2.4.1.-
  Function: Hexosyltransferase involved in N-glycan biosynthetic pathway that takes place under low-salt conditions (1.75 M instead of 3.4 M). Participates in the formation of the tetrasaccharide present at 'Asn-532' of S-layer glycoprotein Csg, consisting of a sulfated hexose, 2 hexoses and rhamnose. Involved in the addition of sugar 3 to the disaccharide-charged dolichol phosphate in the tetrasaccharide.
  Evidence for the pathway: experimental (PMID:24194539)
Member: Dolichyl-monophosphooligosaccharide--protein glycotransferase AglB, gene aglB (HVO_1530), UniProt D4GYH4, EC 2.4.99.21
  an archaeal dolichyl phosphooligosaccharide + [protein]-L-asparagine = an archaeal dolichyl phosphate + a glycoprotein with the oligosaccharide chain attached by N-beta-D-glycosyl linkage to a protein L-asparagine. PMID:21091511
  Cofactors: Mg(2+), Mn(2+)
  Location: Cell membrane; Multi-pass membrane protein
  Evidence for the pathway: experimental (PMID:17996897)
Member: Glycosyltransferase AglD, gene aglD (HVO_0798), UniProt D4GUA0, EC 2.4.1.-
  Location: Cell membrane; Multi-pass membrane protein
  Function: Involved in the assembly of a N-linked pentasaccharide that decorates the S-layer glycoprotein and flagellins. Catalyzes the addition of the mannose found at position 5 of the pentasaccharide to its own distinct dolichol phosphate carrier.
  Evidence for the pathway: experimental (PMID:17996897)
Member: Glycosyltransferase AglE, gene aglE (HVO_1523.1), UniProt D4GYG7, EC 2.4.1.-
  Location: Cell membrane
  Function: Involved in the assembly of a N-linked pentasaccharide that decorates the S-layer glycoprotein and flagellins. Catalyzes the addition to the dolichol phosphate carrier of the hexuronic acid found at position 4 of the pentasaccharide.
  Evidence for the pathway: experimental (PMID:18310347)
Member: UTP--glucose-1-phosphate uridylyltransferase AglF, gene aglF (HVO_1527), UniProt D4GYH1, EC 2.7.7.9
  alpha-D-glucose 1-phosphate + UTP + H(+) = UDP-alpha-D-glucose + diphosphate [RHEA:19889] PMID:20487296
  Function: Involved in the assembly of a N-linked pentasaccharide that decorates the S-layer glycoprotein and flagellins. Involved in the biosynthesis of the hexuronic acid found at position 3 of the pentasaccharide.
  Evidence for the pathway: experimental (PMID:20487296)
Member: Glucosyl-dolichyl phosphate glucuronosyltransferase, gene aglG (HVO_1529), UniProt D4GYH3, EC 2.4.1.356
  an archaeal dolichyl alpha-D-glucosyl phosphate + UDP-alpha-D-glucuronate => an archaeal dolichyl beta-D-glucuronosyl-(1->4)-alpha-D-glucosyl phosphate + UDP + H(+) [RHEA:56160] PMID:28809486
  Location: Cell membrane; Single-pass membrane protein
  Evidence for the pathway: experimental (PMID:18631242)
Member: Glycosyltransferase AglI, gene aglI (HVO_1528), UniProt D4GYH2, EC 2.4.1.-
  Location: Cell membrane; Single-pass membrane protein
  Function: Involved in the assembly of a N-linked pentasaccharide that decorates the S-layer glycoprotein and flagellins. Catalyzes the addition to the dolichol phosphate carrier of the hexuronic acid found at position 3 of the pentasaccharide.
  Evidence for the pathway: experimental (PMID:18631242)
Member: Glycosyltransferase AglJ, gene aglJ (HVO_1517), UniProt D4GYG3, EC 2.4.1.-
  Location: Cell membrane; Multi-pass membrane protein
  Function: Involved in the assembly of a N-linked pentasaccharide that decorates the S-layer glycoprotein and flagellins. Adds the first hexose subunit of the pentasaccharide to the dolichol phosphate carrier.
  Evidence for the pathway: experimental (PMID:20802039)
Member: UDP-glucose 6-dehydrogenase AglM, gene aglM (HVO_1531), UniProt D4GYH5, EC 1.1.1.22
  UDP-alpha-D-glucose + 2 NAD(+) + H2O = UDP-alpha-D-glucuronate + 2 NADH + 3 H(+) [RHEA:23596] PMID:20487296
  Regulation: Activity improves as salinity decreases.
  Function: Involved in the assembly of a N-linked pentasaccharide that decorates the S-layer glycoprotein and flagellins. Involved in the biosynthesis of the hexuronic acids found at both positions 2 and 3 of the pentasaccharide.
  Evidence for the pathway: experimental (PMID:20487296)
Member: Hexuronic acid methyltransferase AglP, gene aglP (HVO_1522), UniProt D4GYG5, EC 2.1.1.-
  Location: Cytoplasm
  Function: Involved in the assembly of a N-linked pentasaccharide that decorates the S-layer glycoprotein and flagellins. S-adenosyl-L-methionine-dependent methyltransferase that modifies the hexuronic acid found at position 4 of the pentasaccharide.
  Evidence for the pathway: experimental (PMID:20149102)
Member: Archaeal glycosylation protein Q, gene aglQ (HVO_1523), UniProt D4GYG6
  Location: Cytoplasm
  Function: Putative isomerase involved in the N-glycosylation pathway. Required for the appearance of the methyl ester of hexuronic acid found at position four of the pentasaccharide N-linked to the S-layer glycoprotein. Either involved in preparing the third sugar for attachment of the fourth pentasaccharide subunit or processing the fourth sugar prior to its addition to the lipid-linked trisaccharide.
  Evidence for the pathway: experimental (PMID:24236216)
Member: Probable flippase AglR, gene aglR (HVO_1524), UniProt D4GYG8
  Location: Cell membrane; Multi-pass membrane protein
  Function: Involved in the assembly of a N-linked pentasaccharide that decorates the S-layer glycoprotein and flagellins. Probably mediates or contributes to the translocation of the dolichol-phosphate-mannose across the membrane.
  Evidence for the pathway: experimental (PMID:22750201)
Member: Dolichol phosphate-mannose mannosyltransferase, gene aglS (HVO_1526), UniProt D4GYH0, EC 2.4.1.-
  Location: Cell membrane; Multi-pass membrane protein
  Function: Involved in the assembly of a N-linked pentasaccharide that decorates the S-layer glycoprotein and flagellins. Transfers mannose, the terminal pentasaccharide residue, from its dedicated dolichol phosphate carrier to the protein-bound glycan comprising the first four subunits of the N-linked pentasaccharide.
  Evidence for the pathway: experimental (PMID:23086206)

Pathway: S-layer biogenesis (cell surface structure biogenesis) in Haloferax volcanii (strain ATCC 29605 / DSM 3757 / JCM 8879 / NBRC 14742 / NCIMB 2012 / VKM B-1768 / DS2) (Halobacterium volcanii).
